Text mining of the figure suggests these Homo sapiens genes: ATOH7, RAB31, SMPD2, AGFG1, RAB10, RAB11A, RAB11B, RAB12, RAB13, RAB14, RAB15, RAB17, RAB18, RAB19, RAB1A, RAB1B, RAB1C, RAB20, RAB21, RAB22A, RAB23, RAB24, RAB25, RAB26, RAB27A, RAB27B, RAB28, RAB2A, RAB2B, RAB30, RAB32, RAB33A, RAB33B, RAB34, RAB35, RAB36, RAB37, RAB38, RAB39A, RAB39B, RAB3A, RAB3B, RAB3C, RAB3D, RAB40A, RAB40AL, RAB40B, RAB40C, RAB41, RAB42, RAB43, RAB44, RAB4A, RAB4B, RAB5A, RAB5B, RAB5C, RAB6A, RAB6B, RAB6C, RAB7A, RAB7B, RAB29, RAB8A, RAB8B, RAB9A, RAB9B, RABL2A, RABL2B, RABL3, IFT22, SNAR-E

Caption: Biogenesis of exosomes and cell-to-cell communication. (a) Exosome biogenesis starts with the inward budding of the plasma membrane and the participation of proteins, such as clathrin. Endocytosis results in the formation of an early endosome, which encapsulates cellular proteins and genetic material present in the cytoplasm, becoming a late endosome. Then, multivesicular bodies (MVBs) containing exosomes are formed. The generation of exosomes can occur by two main pathways: (1) a ESCRT-dependent pathway and (2) a ESCRT-independent pathway. MVBs can be directed to the lysosome for degradation and recycling of MVB components or to the plasma membrane, and exosomes are released into the extracellular space by Rab small GTPases or R-SNARE. (b) Secreted exosomes can be taken up by recipient cells through several mechanisms, including (1) receptor-ligand interaction, (2) exosomal internalization by endocytosis, phagocytosis or micropinocytosis and (3) direct membrane fusion.
Paper: Exosomes: Potential Disease Biomarkers and New Therapeutic Targets. Maria I. Mosquera-Heredia, et al. Biomedicines. 2021 Aug;9(8):1061. PMC8393483, F1
Pathway figure: Exosomes: Potential Disease Biomarkers and New Therapeutic Targets
